# gadE-rcsB DNA-binding transcription factor complex
Organism: Escherichia coli K-12
Complex Portal accession: CPX-5781
Also called: ecpR-rcsb complex

Transcription factor complex regulated independently of rcsB phosphorylation status. Required for survival in extreme acidic conditions, regulating expression of several genes involved in acid resistance.These include two glutamate decarboxylase isoforms, gadA and gadB, which consume intracellular protons in decarboxylating glutamate.

Properties: Transcription factor complex regulated independently of rcsB phosphorylation status.

Gene Ontology: cellular stress response to acidic pH (GO:1990451); transcription factor complex (GO:0005667); regulation of transcription, DNA-templated (GO:0006355); sequence-specific DNA binding (GO:0043565); DNA-binding transcription factor activity (GO:0003700)

Components:
rcsB (Transcriptional regulatory protein RcsB, UniProt P0DMC7)
gadE (Transcriptional regulator GadE, UniProt P63204)

Evidence: biological system reconstruction evidence based on paralogy evidence used in manual assertion (ECO:0005546)
References: PMID 29897834, PMID 20189963